Rnf149 (MGI:MGI:2677438)
GO-CAM causal activity model. Organism: Mus musculus.

Annotated activities:
- Rnf149 acts causally upstream of or within cellular response to xenobiotic stimulus [direct assay: PMID 22628551]
- Rnf149 acts causally upstream of or within negative regulation of MAPK cascade [direct assay: PMID 22628551]
- Rnf149 acts causally upstream of or within regulation of protein stability [direct assay: PMID 22628551]
- Rnf149 has protein binding; input Braf [physical interaction: PMID 22628551]
- Rnf149 has ubiquitin protein ligase activity; input Braf [direct assay: PMID 22628551]